Reaction: NADPH + 2-Hydroxycyclohexan-1-one + H+ + Oxygen <=> NADP+ + 1-Oxa-2-oxo-3-hydroxycycloheptane + H2O
KEGG reaction R06622

## Equation
NADPH + 2-Hydroxycyclohexan-1-one + H+ + Oxygen <=> NADP+ + 1-Oxa-2-oxo-3-hydroxycycloheptane + H2O

## Compounds
* H2O (C00001, H2O)
* NADPH (C00005, C21H30N7O17P3)
* NADP+ (C00006, C21H29N7O17P3)
* Oxygen (C00007, O2)
* H+ (C00080, H)
* 2-Hydroxycyclohexan-1-one (C01147, C6H10O2)
* 1-Oxa-2-oxo-3-hydroxycycloheptane (C12314, C6H10O3)

## Substrate-product pairs
* NADPH / NADP+ (RC00001)
* 2-Hydroxycyclohexan-1-one / 1-Oxa-2-oxo-3-hydroxycycloheptane (RC01550)

## Pathways
* Microbial metabolism in diverse environments (map01120)

## Enzymes
* cyclohexanone monooxygenase (EC 1.14.13.22)

## Orthologs
* cyclohexanone monooxygenase (chnB, K03379)
